A lipid-related gene of Homo sapiens (LIPID MAPS Proteome Database).

EC Number: 2.6.1.52
Summary: This gene encodes a member of the class-V pyridoxal-phosphate-dependent aminotransferase family. The encoded protein is a phosphoserine aminotransferase and decreased expression may be associated with schizophrenia. Mutations in this gene are also associated with phosphoserine aminotransferase deficiency. Alternative splicing results in multiple transcript variants. Pseudogenes of this gene have been defined on chromosomes 1, 3, and 8. [provided by RefSeq, Jul 2013]
Catalytic Activity: 4-phosphonooxy-L-threonine + 2-oxoglutarate = (3R)-3-hydroxy-2-oxo-4-phosphonooxybutanoate + L-glutamate.
Catalytic Activity: O-phospho-L-serine + 2-oxoglutarate = 3- phosphonooxypyruvate + L-glutamate.
Cofactor: Name=pyridoxal 5'-phosphate; Xref=ChEBI
Disease: Phosphoserine aminotransferase deficiency (PSATD) [MIM
Function: Catalyzes the reversible conversion of 3- phosphohydroxypyruvate to phosphoserine and of 3-hydroxy-2-oxo-4- phosphonooxybutanoate to phosphohydroxythreonine.
Pathway: Amino-acid biosynthesis; L-serine biosynthesis; L-serine from 3-phospho-D-glycerate: step 2/3.
Pathway: Cofactor biosynthesis; pyridoxine 5'-phosphate biosynthesis; pyridoxine 5'-phosphate from D-erythrose 4- phosphate: step 3/5.
Similarity: Belongs to the class-V pyridoxal-phosphate-dependent aminotransferase family. SerC subfamily.
Subunit: Homodimer.
Tissue Specificity: Expressed at high levels in the brain, liver, kidney and pancreas, and very weakly expressed in the thymus, prostate, testis and colon.
KEGG pathways: Biosynthesis of amino acids; Carbon metabolism; Glycine, serine and threonine metabolism
Reactome pathways: Serine biosynthesis
GO function: O-phospho-L-serine:2-oxoglutarate aminotransferase activity (NAS); pyridoxal phosphate binding (IEA)
GO process: cellular amino acid biosynthetic process (TAS); cellular nitrogen compound metabolic process (TAS); L-serine biosynthetic process (NAS); pyridoxine biosynthetic process (NAS); small molecule metabolic process (TAS)
GO component: cytosol (TAS); extracellular vesicular exosome (IDA)
Domains: Aminotransferase class V domain; Aminotransferase class-V, pyridoxal-phosphate binding site; Phosphoserine aminotransferase; Phosphoserine aminotransferase, subgroup; Pyridoxal phosphate-dependent transferase; Pyridoxal phosphate-dependent transferase, major region, subdomain 1; Pyridoxal phosphate-dependent transferase, major region, subdomain 2

This is PSAT1, phosphoserine aminotransferase 1 (Homo sapiens).